D-alanine degradation in Chromobacterium violaceum (strain ATCC 12472 / DSM 30191 / JCM 1249 / CCUG 213 / NBRC 12614 / NCIMB 9131 / NCTC 9757 / MK)

Class: Amino-acid degradation

Sub-pathway: NH(3) and pyruvate from D-alanine
Step 1 of 1: D-amino acid dehydrogenase, gene dadA (CV_1914), UniProt Q7NWR6, EC 1.4.99.-
  a D-alpha-amino acid + A + H2O = a 2-oxocarboxylate + AH2 + NH4(+) [RHEA:18125]
  Cofactors: FAD
